# Kynureninase (BNA5, YLR231C, UniProt Q05979); also called Biosynthesis of nicotinic acid protein 5, L-kynurenine hydrolase

Organism: Saccharomyces cerevisiae S288C
EC: 3.7.1.3
Location: Cytoplasm. Nucleus
General function: Involved in metabolic process
Specific function: Catalyzes the cleavage of L-kynurenine (L-Kyn) and L-3- hydroxykynurenine (L-3OHKyn) into anthranilic acid (AA) and 3- hydroxyanthranilic acid (3-OHAA), respectively

## Pathways
NAD metabolism (PW002421); Tryptophan metabolism (PW002442); Tryptophan metabolism (ec00380)

## Reactions
L-3-Hydroxykynurenine + water => L-Alanine + hydron + 3-Hydroxyanthranilic acid
L-Kynurenine + water => hydron + L-Alanine + 2-Aminobenzoic acid
L-3-Hydroxykynurenine + water => 3-Hydroxyanthranilic acid + L-Alanine
L-Kynurenine + water => 2-Aminobenzoic acid + L-Alanine + hydron

## Metabolites
L-3-Hydroxykynurenine; L-Alanine; 3-Hydroxyanthranilic acid; 2-Aminobenzoic acid; L-Kynurenine; 3-Hydroxyanthranilate; hydron; water

## Gene Ontology
Component: intracellular part; cytoplasm; cell part
Function: binding; hydrolase activity; catalytic activity; cofactor binding; pyridoxal phosphate binding; hydrolase activity, acting on acid carbon-carbon bonds; hydrolase activity, acting on acid carbon-carbon bonds, in ketonic substances; kynureninase activity
Process: cofactor metabolic process; coenzyme metabolic process; coenzyme biosynthetic process; pyridine nucleotide biosynthetic process; nicotinamide nucleotide biosynthetic process; metabolic process; NAD biosynthetic process; cellular amino acid derivative metabolic process; cellular biogenic amine metabolic process; indolalkylamine metabolic process; tryptophan metabolic process; cellular metabolic process; cellular amino acid and derivative metabolic process; tryptophan catabolic process

## References
PMID 9169871, PMID 12062417, PMID 14562095, PMID 14562106